# sec-independent protein translocase protein TatB
KEGG ortholog K03117
Symbol: tatB

## Pathways
  Protein export (map03060)
  Bacterial secretion system (map03070)

## Functional classification
  KEGG Orthology (KO) > Brite Hierarchies > Protein families: signaling and cellular processes > Secretion system
  Secretion system > Twin-arginine translocation (Tat) system > Twin-arginine translocation (Tat) pathway protein

## Genes in model organisms
  Escherichia coli K-12 MG1655: tatB
  Mycobacterium tuberculosis H37Rv: tatB
  Pseudomonas aeruginosa PAO1: tatB

## Cross-references
  COG: COG1826
  TC: 2.A.64

## References
  Berks BC et al. The Tat protein export pathway. Mol Microbiol 35:260-74 (2000) doi:10.1046/j.1365-2958.2000.01719.x
  Ize B et al. In vivo dissection of the Tat translocation pathway in Escherichia coli. J Mol Biol 317:327-35 (2002) doi:10.1006/jmbi.2002.5431
